trehalose biosynthesis I
GO-CAM causal activity model. Organism: Saccharomyces cerevisiae S288C.
Gene products: TPS1, TPS2

Activities in causal order:
1. alpha,alpha-trehalose-phosphate synthase (UDP-forming) activity, enabled by TPS1 [GO_REF:0000123]
   D-glucopyranose 6-phosphate => hydron + UDP + alpha,alpha-trehalose 6-phosphate [GO_REF:0000123]
   occurs in: cytosol [GO_REF:0000123]
   part of: trehalose biosynthetic process [GO_REF:0000123]
   provides input for step 2 (TPS2 trehalose-phosphatase activity) [GO_REF:0000123]
2. trehalose-phosphatase activity, enabled by TPS2 [GO_REF:0000123]
   water + alpha,alpha-trehalose 6-phosphate => alpha,alpha-trehalose + phosphate [GO_REF:0000123]
   occurs in: cytosol [GO_REF:0000123]
   part of: trehalose biosynthetic process [GO_REF:0000123]